Putative type II secretion system protein J (putative protein secretion protein for export J, gspJ, UniProt P45761)

Organism: Escherichia coli K-12

Function:
Involved in a type II secretion system (T2SS, formerly general secretion pathway, GSP) for the export of proteins.

Reactions it takes part in:
Putative type II secretion system protein J => Putative type II secretion system protein J